PsrA regulon
Stenotrophomonas maltophilia K279a, RegPrecise 3

Biological process: Fatty acid degradation
Effector: Oleate
Regulator family: TetR
Regulator locus tag: Smlt2053
Regulog: PsrA - Xanthomonadales
Regulator type: Transcription factor
Regulation mode: repressor
Size: 7 genes in 3 operons
Method: comparative genomics reconstruction; positions are relative to the first gene's start codon

Regulated operons:
- etfD. Site: ATTCAAACAACCGTTTCGCC at -84 (score 4.8). Genes: etfD (Smlt0198): Electron transfer flavoprotein-ubiquinone oxidoreductase (EC 1.5.5.1).
- psrA-fadB-fadA. Site: TATCAAACAATCGTTTGATT at -35 (score 5.7). Genes: psrA (Smlt2053): Predicted transcriptional regulator for fatty acid degradation PsrA, TetR family; fadB (Smlt2052): Enoyl-CoA hydratase (EC 4.2.1.17); fadA (Smlt2051): 3-ketoacyl-CoA thiolase (EC 2.3.1.16).
- aroQ-bccP-accC. Site: TTTCAAACGTTCGATTGAAA at -96 (score 5.3). Genes: aroQ (Smlt4239): 3-dehydroquinate dehydratase II (EC 4.2.1.10); bccP (Smlt4240): Biotin carboxyl carrier protein of acetyl-CoA carboxylase; accC (Smlt4241): Biotin carboxylase of acetyl-CoA carboxylase (EC 6.3.4.14).
